Potassium transport channels

Organism: Homo sapiens
Source: Reactome R-HSA-1296067; GO: potassium ion transmembrane transport (GO:0071805)

Inwardly rectifying potassium transport are tetrameric channels that are found in kidney in the nephron. Kir 1.1 works as a homotetramer, however, Kir 4.1 and 5.1 work as heterotetramers. These channels transport K+ from cytosol to the lumen of the tubules.
PMID: 19221509

Part of: Inwardly rectifying K+ channels

Steps:

Step 1. Activation of Potassium transport channels
Inputs: K+ [cytosol]
Outputs: K+ [extracellular region]
Catalyst: Potassium transport channels (Kir 1.1 and Kir 4.1/5.1) [plasma membrane], inward rectifier potassium channel activity
Homotetramers of Kir 1.1 function as inwardly rectifying potassium transport channels. Ki 1.1 are found on the apical side of the cells in the ascending limp of loop of henle and upon activation transport K+ into the extracellular space. Heterotetramers of Kir 4.1 and Ki 5.1 are found on the basolateral side of cells in the distal convoluted tube. Activation of kir 4.1 and 5.1 heterotetramers leads to efflux of K+ into the extracellular space.
Where:
  Potassium transport channels (Kir 1.1 and Kir 4.1/5.1) = any of KIR 1.1 homotetramer, Kir 4.1/5.1 heterotetramer
  KIR 1.1 homotetramer = complex of 4 KCNJ1
  Kir 4.1/5.1 heterotetramer = complex of 2 KCNJ16, 2 KCNJ10
PMID: 19221509

Genes (3): KCNJ1, KCNJ10, KCNJ16